11beta-Hydroxysteroid (cpd11805) in ModelSEED biochemistry

formula C19H32O2, charge 0, mass 292.0

KEGG C01058

Formed in:
- O2 + Steroid + Reduced adrenodoxin <=> H2O + Oxidized adrenodoxin + 11beta-Hydroxysteroid (rxn06230, EC 1.14.15.4)
Consumed in:
- NADP + 11beta-Hydroxysteroid <=> NADPH + H+ + 11-Oxosteroid (rxn06341, EC 1.1.1.146)